FANCG (Fanconi anemia, complementation group G)
Signalling relations curated in SPIKE. Organism: Homo sapiens.

- Member of: FANC(A-B-C-E-F-G-L-M) (complex)
- Upstream: CDK1 regulates (effect not stated) FANCG by phosphorylation [Mi 2004, PMID 15367677]
- Interacts with: XRCC3 [PMID 16621732]; FANCF (Y2H) [PMID 11157805, 17145710]; FANCE (Y2H) [PMID 12093742, 17145710]; FANCC (IP) [PMID 16189514]; CYP19A1 (IP) [PMID 16189514]; BRCA2 (IP) [PMID 12915460, 16621732]; KRT19 (IP) [PMID 16189514]; USHBP1 (IP) [PMID 16189514, 16713569]; HES1 (IP) [PMID 18550849]; ZBED1 (IP) [PMID 16189514, 16713569]; SPTAN1 [PMID 11401546]; ERCC4 (Y2H) [PMID 20518486]; FANCA (IP) [PMID 10373536, 12649160, 15138265, 16189514]; SAMD3 (IP) [PMID 16189514]; ERCC1 [PMID 20518486]; GABPB1 (IP) [PMID 16189514, 16713569]